MNXR203972: reaction in the MetaNetX namespace

Reaction: (R)-3-Hydroxyhexanoyl-[acyl-carrier protein] + NADP(+) = 3-Oxohexanoyl-[acyl-carrier protein] + NADPH
Not balanced or not checked.

The same reaction in each source database:
- VMH 3OAR60: Nicotinamide adenine dinucleotide phosphate - reduced + h + 3-Oxohexanoyl-[acyl-carrier protein] => Nicotinamide adenine dinucleotide phosphate + (R)-3-Hydroxyhexanoyl-[acyl-carrier protein]
